Toll-Like Receptor Pathway 1
Source: PathBank, through Pathway Commons. Organism: Homo sapiens.
Genes (33): CD14, CHUK, ECSIT, EIF2AK2, ELK1, FOS, IKBKB, IKBKG, IRAK1, JUN, LY96, MAP2K3, MAP2K4, MAP2K6, MAP3K1, MAP3K7, MAPK14, MAPK8, MYD88, NFKB1, NFKBIA, PPARA, RELA, TAB1, TAB2, TIRAP, TLR2, TLR3, TLR4, TLR7, TLR9, TOLLIP, TRAF6
These relations were computed from reaction records, so a cited paper may support only one of the underlying steps.

Binary relations derived from the pathway's reactions:
- Found in complexes with one another: EIF2AK2, IRAK1, LY96, MYD88, TIRAP, TLR4, TOLLIP [PMID 12217523, 12360211, 12620219, 12893815, 14609719, 14681455 and 3 more].
- Found in complexes with one another: IRAK1, MYD88, TLR2.
- Found in complexes with one another: IRAK1, MYD88, TLR3.
- Found in complexes with one another: IRAK1, MYD88, TLR7.
- Found in complexes with one another: IRAK1, MYD88, TLR9.
- Found in complexes with one another: CHUK, IKBKB, IKBKG [PMID 9346485, 9751059, 9751060, 10893415, 11057907, 11971985 and 10 more].
- Found in complexes with one another: ELK1, FOS, JUN [PMID 7816143, 8628277, 9334186, 9443941, 9510247, 9732876 and 8 more].
- Found in complexes with one another: NFKB1, NFKBIA, RELA [PMID 9135156, 9556555, 9738011, 9751059, 11973130, 12620219 and 6 more].
- Found in complexes with one another: MAP2K3, MAP2K6.
- CD14 interacts with EIF2AK2, IRAK1, LY96, MYD88, TIRAP, TOLLIP; TLR2 [PMID 10395652, 18765807]; TLR4 [PMID 12196527].
- CHUK interacts with MAP3K1 [PMID 9689078, 9819420, 16286467]; MAPK14; NFKB1 [PMID 10469655, 11976329, 14743216, 25609649, 35271311]; NFKBIA [PMID 9244310, 9252186, 9346485, 9520446, 9689078, 9721103 and 51 more]; RELA [PMID 8246997, 12842894, 14743216, 15489227, 15494311, 15808510 and 9 more].
- ECSIT interacts with MAP3K1; TRAF6 [PMID 10465784, 29929436, 31281713].
- EIF2AK2 interacts with TRAF6 [PMID 12609980, 15121867, 25715336].
- ELK1 interacts with MAPK14 [PMID 8622669, 9130707, 9155018].
- FOS interacts with MAPK14.
- IKBKB interacts with MAP3K1 [PMID 9819420, 11057907, 16286467]; MAPK14 [PMID 20797629]; NFKB1 [PMID 10469655, 11158290, 11976329, 14743216, 22536447, 25241761 and 2 more]; NFKBIA [PMID 9346485, 9520446, 9689078, 9721103, 9751059, 9891086 and 63 more]; RELA [PMID 10521409, 12842894, 14743216, 15489227, 15494311, 16046471 and 7 more].
- IKBKG interacts with MAP3K1 [PMID 18635759]; MAPK14; NFKB1 [PMID 14743216, 15043934, 25609649, 27609421, 35140242, 35271311]; NFKBIA [PMID 11064457, 11830587, 14743216, 15218148, 15670770, 15749833 and 18 more]; RELA [PMID 14743216, 18519641, 35271311, 36398858].
- IRAK1 interacts with TRAF6 [PMID 8837778, 9374458, 10383454, 10747026, 10920205, 11259596 and 35 more].
- JUN interacts with MAPK14 [PMID 9155018, 25483191].
- Each of LY96, TLR2, TLR7 interacts with TRAF6.
- MAP2K3 interacts with MAPK14 [PMID 7750576, 8622669, 9162092, 11279118, 17255949, 20213747 and 9 more]; TAB1.
- MAP2K4 interacts with MAP3K1 [PMID 9808624, 10713157, 10969079, 12228228, 14500727, 14581471 and 5 more]; MAPK8 [PMID 9162092, 9661668, 9808624, 10713157, 11279118, 11707464 and 10 more]; TAB2.
- MAP2K6 interacts with MAPK14 [PMID 8622669, 8626699, 9808624, 10347227, 11279118, 12697810 and 5 more]; TAB1 [PMID 16845370].
- MAP3K7 interacts with MAPK14 [PMID 12589052]; TRAF6 [PMID 10094049, 10882101, 10921914, 11259596, 11518704, 11809792 and 32 more].
- MYD88 interacts with TRAF6 [PMID 16517750, 19898473, 20676093, 22011580, 23381138, 23831471 and 3 more].
- NFKB1 interacts with NFKBIA [PMID 7739549, 7891711, 8631829, 8887676, 9135156, 9426183 and 30 more]; PPARA.
- NFKBIA interacts with RELA [PMID 7628694, 7739549, 7878004, 8139561, 8657102, 8887627 and 78 more].
- TAB1 interacts with TRAF6 [PMID 10094049, 10882101, 11518704, 11847341, 12242293, 19112497 and 3 more].
- TAB2 interacts with TRAF6 [PMID 10882101, 11259596, 11518704, 12242293, 12496252, 12609980 and 14 more].
- TIRAP interacts with TRAF6 [PMID 15247281, 19592497, 24084649].
- TLR3 interacts with TRAF6 [PMID 12609980, 16115877, 21911421, 27810922].
- TLR4 interacts with TRAF6 [PMID 18634786, 19898473, 21911421, 35463988].
- TLR9 interacts with TRAF6 [PMID 21911421].
- TOLLIP interacts with TRAF6 [PMID 19716405, 31077413].